Scott2024 - Genome-scale metabolic model of Clostridium luticellarii (BioModels MODEL2411260001): D-Glutamine and D-glutamate metabolism
Organism: Clostridium luticellarii
4 reactions and 4 genes.
The model assigns no subsystems; reactions are grouped by the KEGG pathway of their KEGG reaction, so a group may be only a fragment of its pathway.

1. Glutamate racemase (GLUR), EC 5.1.1.3
   D-Glutamate <-> L-Glutamate  (cytosol)
   Genes: PRR85623.1

2. Glutamate dehydrogenase (NADP) (GLUDy), EC 1.4.1.13, 1.4.1.3, 1.4.1.4
   L-Glutamate + H2O + NADP+ <-> 2-Oxoglutarate + H+ + NADPH + Ammonium  (cytosol)
   Genes: PRR81537.1

3. UDP-N-acetylmuramoyl-L-alanine synthetase (UAMAS), EC 6.3.2.8
   L-Alanine + ATP + UDP-N-acetylmuramate -> ADP + H+ + Phosphate + UDP-N-acetylmuramoyl-L-alanine  (cytosol)
   Genes: PRR85611.1

4. UDP-N-acetylmuramoyl-L-alanyl-D-glutamate synthetase (UAMAGS), EC 6.3.2.9
   ATP + D-Glutamate + UDP-N-acetylmuramoyl-L-alanine -> ADP + H+ + Phosphate + UDP-N-acetylmuramoyl-L-alanyl-D-glutamate  (cytosol)
   Genes: murD